VNN2: pathway-derived functional interactions
Reactome functional interaction network. Organism: Homo sapiens.

- VNN2 is acted on by [catalysis] GPLD1.